# PRKAA1
Type: protein
Organism: Homo sapiens
Identifier: Q13131
Protein name: 5'-AMP-activated protein kinase catalytic subunit alpha-1

Curated causal relations that act on it:
- metformin (chemical) up-regulates the activity of PRKAA1 (indirect).
  Evidence (PMID 11602624; Rattus norvegicus): Using a novel AMPK inhibitor, we find that AMPK activation is required for metformin's inhibitory effect on glucose production by hepatocytes. In isolated rat skeletal muscles, metformin stimulates glucose uptake coincident with AMPK activation
- BRSK2 (Serine/threonine-protein kinase BRSK2) up-regulates PRKAA1 by phosphorylation at Thr183 (SDGEFLRtSCGSPNY).
  Evidence (PMID 21918180; Homo sapiens): Ampka1 activators increased phosphorylation level and cytoplasmic localization (reduced nuclear/cytoplasmic ratio). Ampka1 activators reduced rna synthesis in the nucleoli.
- CAMK2B (Calcium/calmodulin-dependent protein kinase type II subunit beta) up-regulates PRKAA1 by phosphorylation at Thr183 (SDGEFLRtSCGSPNY); target in AMPK.
  Evidence (PMID 15980064; Homo sapiens, HeLa cell): These data indicate that the camkks function in intact cells as ampkks, predicting wider roles for these kinases in regulating ampk activity in vivo.
- CAMKK1 (Calcium/calmodulin-dependent protein kinase kinase 1) up-regulates PRKAA1 by phosphorylation at Thr183 (SDGEFLRtSCGSPNY).
  Evidence (PMID 21918180; Homo sapiens): Ampka1 activators increased phosphorylation level and cytoplasmic localization (reduced nuclear/cytoplasmic ratio). Ampka1 activators reduced rna synthesis in the nucleoli.
- CAMKK2 (Calcium/calmodulin-dependent protein kinase kinase 2) up-regulates PRKAA1 by phosphorylation at Thr183 (SDGEFLRtSCGSPNY).
  Evidence (PMID 21918180; Homo sapiens): Ampka1 activators increased phosphorylation level and cytoplasmic localization (reduced nuclear/cytoplasmic ratio). Ampka1 activators reduced rna synthesis in the nucleoli.
- STK11 (Serine/threonine-protein kinase STK11) up-regulates the activity of PRKAA1 by phosphorylation at Thr183 (SDGEFLRtSCGSPNY).
  Evidence (PMID 14976552; in vitro): We recently demonstrated that the LKB1 tumour suppressor kinase, in complex with the pseudokinase STRAD and the scaffolding protein MO25, phosphorylates and activates AMP_activated protein kinase (AMPK).
  Evidence (PMID 16054095; in vitro): The AMP-activated protein kinase (AMPK) is a critical regulator of energy balance at both the cellular and whole-body levels. Two upstream kinases have been reported to activate AMPK in cell-free assays, i.e., the tumor suppressor LKB1 and calmodulin-dependent protein kinase kinase.
- glucose (chemical) down-regulates the activity of PRKAA1 (indirect).
  Evidence (PMID 18477450; Mus musculus, myoblast): Glucose restriction (GR) impaired differentiation of skeletal myoblasts and was associated with activation of the AMP-activated protein kinase (AMPK).
- AKT (protein family: AKT1, AKT2, AKT3) down-regulates the activity of PRKAA1 by phosphorylation.
  Evidence (PMID 16340011; in vitro): It is proposed that the effect of insulin to antagonize AMP-activated protein kinase activation involves a hierarchical mechanism whereby Ser 485/Ser 491 phosphorylation by protein kinase B reduces subsequent phosphorylation of Thr 172 by LKB1 and the resulting activation of AMP-activated protein kinase.
- AKT1 (RAC-alpha serine/threonine-protein kinase) down-regulates the activity of PRKAA1 by phosphorylation at Ser496 (ATPQRSGsVSNYRSC).
  Evidence (PMID 16340011; in vitro): It is proposed that the effect of insulin to antagonize AMP-activated protein kinase activation involves a hierarchical mechanism whereby Ser 485/Ser 491 phosphorylation by protein kinase B reduces subsequent phosphorylation of Thr 172 by LKB1 and the resulting activation of AMP-activated protein kinase.
  Evidence (PMID 27784766; in vitro): Purified PKC and Akt both phosphorylated AMPKα1 Ser487 in vitro with similar efficiency. PKC activation was associated with reduced AMPK activity, as inhibition of PKC increased AMPK activity and phorbol esters inhibited AMPK, an effect lost in cells expressing mutant AMPKα1 Ser487Ala. Consistent with a pathophysiological role for this modification, AMPKα1 Ser487 phosphorylation was inversely correlated with insulin sensitivity in human muscle.
- AMPK (complex: PRKAB2, PRKAG1, PRKAA2, PRKAA1, PRKAG3, PRKAG2, PRKAB1) down-regulates the activity of PRKAA1 by phosphorylation at Ser486 (DDEITEAKsGTATPQRS).
  Evidence (PMID 17023420; in vitro): We show that AMPK α-Ser485/491 can be a site for autophosphorylation, which may play a role in limiting AMPK activation in response to energy depletion or other regulators
- PIM2 (Serine/threonine-protein kinase pim-2) down-regulates the activity of PRKAA1 by phosphorylation at Ser467 (LQLYQVDsRTYLLDF).
  Evidence (PMID 31358902; Homo sapiens, endometrial cancer cell line): Specifically, we found that PIM2 bound to AMPKα1, and directly phosphorylated it on Thr467. Phosphorylation of AMPKα1 by PIM2 led to decreasing AMPKα1 kinase activity, which in turn promoted aerobic glycolysis and tumor growth.
- PRKAA1 (5'-AMP-activated protein kinase catalytic subunit alpha-1) down-regulates the activity of PRKAA1 by phosphorylation at Ser486 (DDEITEAKsGTATPQRS).
  Evidence (PMID 17023420; in vitro): We show that AMPK α-Ser485/491 can be a site for autophosphorylation, which may play a role in limiting AMPK activation in response to energy depletion or other regulators
- PRKACA (cAMP-dependent protein kinase catalytic subunit alpha) down-regulates the activity of PRKAA1 by phosphorylation at Ser486 (DDEITEAKsGTATPQRS), Ser491 (SSTPQRSCsAAGLHRPR), Ser496 (ATPQRSGsVSNYRSC).
  Evidence (PMID 17023420; Rattus norvegicus, INS-1 cell): These agents also enhanced phosphorylation of alpha-Ser(485/491) by the cAMP-dependent protein kinase. AMPK alpha-Ser(485/491) phosphorylation was necessary but not sufficient for inhibition of AMPK activity in response to forskolin/isobutylmethylxanthine.
  Evidence (PMID 27784766; Homo sapiens): These data indicate a novel regulatory role of PKC to inhibit AMPKα1 in human cells. As PKC activation is associated with insulin resistance and obesity, PKC may underlie the reduced Protein kinase C phosphorylates AMP-activated protein kinase α1 Ser487.   AMPK activity reported in response to overnutrition in insulin-resistant metabolic and vascular tissues.
- PRKCA (Protein kinase C alpha type) down-regulates the activity of PRKAA1 by phosphorylation at Ser496 (ATPQRSGsVSNYRSC).
  Evidence (PMID 27784766; in vitro): Purified PKC and Akt both phosphorylated AMPKα1 Ser487 in vitro with similar efficiency. PKC activation was associated with reduced AMPK activity, as inhibition of PKC increased AMPK activity and phorbol esters inhibited AMPK, an effect lost in cells expressing mutant AMPKα1 Ser487Ala. Consistent with a pathophysiological role for this modification, AMPKα1 Ser487 phosphorylation was inversely correlated with insulin sensitivity in human muscle.
- PRKCB (Protein kinase C beta type) down-regulates the activity of PRKAA1 by phosphorylation at Ser496 (ATPQRSGsVSNYRSC).
  Evidence (PMID 27784766; in vitro): Purified PKC and Akt both phosphorylated AMPKα1 Ser487 in vitro with similar efficiency. PKC activation was associated with reduced AMPK activity, as inhibition of PKC increased AMPK activity and phorbol esters inhibited AMPK, an effect lost in cells expressing mutant AMPKα1 Ser487Ala. Consistent with a pathophysiological role for this modification, AMPKα1 Ser487 phosphorylation was inversely correlated with insulin sensitivity in human muscle.
- ULK1 (Serine/threonine-protein kinase ULK1) down-regulates the activity of PRKAA1 by phosphorylation; target in AMPK.
  Evidence (PMID 21460634; Homo sapiens): Ulk1/2 in turn phosphorylates all three subunits of ampk and thereby negatively regulates its activity.